Ckap5 (MGI:MGI:1923036)
GO-CAM causal activity model. Organism: Mus musculus.

Annotated activities:
- Ckap5 has microtubule binding [sequence orthology: GO_REF:0000008]
- Ckap5 acts causally upstream of or within centrosome cycle [sequence orthology: GO_REF:0000008]
- Ckap5 has ribonucleoprotein complex binding [sequence orthology: GO_REF:0000008]
Other statements:
- Ckap5 (located in cytoplasm) [sequence orthology: GO_REF:0000008]
- Ckap5 (part of protein-containing complex) [sequence orthology: PMID 18468998]